Compound: 2,3-Dehydro-gibberellin A9
KEGG compound C11866
Also called: 2,3-Didehydro-gibberellin A9

Properties:
  Formula: C19H22O4
  Exact mass: 314.1518
  Mol weight: 314.37

Reactions:
  Gibberellin A9 <=> 2,3-Dehydro-gibberellin A9 (R06349, EC 1.14.11.-)
  2,3-Dehydro-gibberellin A9 <=> Gibberellin A7 (R06350, EC 1.14.11.-)

Pathways:
  Diterpenoid biosynthesis (map00904)
  Biosynthesis of secondary metabolites (map01110)

Classification:
  Lipids > PR  Prenol lipids > PR01 Isoprenoids > PR0104 C20 isoprenoids (diterpenes) > PR010417 Gibberellins
  Phytochemical compounds > Terpenoids > Diterpenoids (C20) > Gibberellins

Cross-references:
  CAS: 2531-21-7
  PubChem: 14028
  ChEBI: 29467
  LIPIDMAPS: LMPR0104170023
  KNApSAcK: C00000866
  NIKKAJI: J2.777.646I
